Organism: Mus musculus
Source: PhosphoSitePlus regulatory sites

Modified sites with a known effect (2):
- Y231 phosphorylation: NADGEAVyCKFHYKT | domain Catalase | function: protein degradation; enzymatic activity, induced | PMID 12950161
- Y386 phosphorylation: YRARVANyQRDGPMC | domain Catalase | function: protein degradation; enzymatic activity, induced | PMID 12950161

Protein: Cat (catalase)
Protein type: Amino Acid Metabolism - tryptophan; Apoptosis; EC 1.11.1.6; Endoplasmic reticulum; Energy Metabolism - methane; Hydrolase; Mitochondrial; Oxidoreductase
UniProt: P24270
